A KEGG ortholog group

Diseases
Cataract (H01202)

Functional classification
KEGG Orthology (KO) > Brite Hierarchies > Protein families: signaling and cellular processes > Cytoskeleton proteins
Cytoskeleton proteins > Eukaryotic cytoskeleton proteins > Intermediate filaments > Intermediate filament-binding proteins

The ortholog described above: LEM domain-contaning protein 2
KEGG ortholog K24080
Symbol: LEMD2

Genes in model organisms
Homo sapiens (human): LEMD2
Mus musculus (house mouse): Lemd2
Rattus norvegicus (rat): Lemd2

References
Brachner A et al. LEM2 is a novel MAN1-related inner nuclear membrane protein associated with A-type lamins. J Cell Sci 118:5797-810 (2005) doi:10.1242/jcs.02701
